A drug

Properties:
* Formula: C24H33O6. 2H2O. K
* Exact mass: 492.2126
* Mol weight: 492.64

Efficacy:
* Antihypertensive, Aldosterone antagonist

Targets:
* NR3C2 (MR)

Pathways of the targets:
* Aldosterone-regulated sodium reabsorption (hsa04960)

Class:
* Cardiovascular agent
* DG03231  Antihypertensive
* DG01676  Aldosterone antagonist

The drug described above: Mexrenoate potassium (USAN)
KEGG drug D05020
Also called: Mexrenoate potassium dihydrate

Classification:
* Drug groups > Cardiovascular agent > DG03231  Antihypertensive > DG01676  Aldosterone antagonist
* Target-based classification of drugs > Nuclear receptors > Estrogen like receptors > 3-Ketosteroid receptor > NR3C2 (MR)

Cross-references:
* CAS: 43169-54-6
* PubChem: 47206747
* LigandBox: D05020
